Increased, circulating estrogen levels
Key event 1076, AOP-Wiki

Level of organisation: Organ
Component: object estrogen (CHEBI:50114), action increased
Upstream events: prolonged, estrus cycle; interruption, Ovulation; Increased, estrogens; Aromatase, induction
Downstream events: Hyperplasia, Mammary gland; Increased, lactotroph hyperplasia and hypertrophy; Hyperplasia, ovarian epithelium; Estradiol availability, increased; Plasma estradiol, increased

Part of:
- GnRH pulse disruption leading to mammary adenomas and carcinomas in the SD rat. (AOP 168, as key event)
- GnRH pulse disruption leading to pituitary adenomas and carcinomas in the SD rat. (AOP 169, as key event)
- Hypothalamus estrogen receptors activity suppression leading to ovarian cancer via ovarian epithelial cell hyperplasia (AOP 440, as key event)
- Aromatase induction leading to estrogen receptor alpha activation via increased estradiol (AOP 561, as key event)